secalciferol (cpd39822) in ModelSEED biochemistry

formula C27H44O3, charge 0; SMILES C=C1CC[C@H](O)C/C1=C/C=C1\CCC[C@]2(C)[C@@H]([C@H](C)CC[C@@H](O)C(C)(C)O)CC[C@@H]12; InChIKey FCKJYANJHNLEEP-XRWYNYHCSA-N

Synonyms: (24R)-24,25-dihydroxycholecalciferol; (24R)-24,25-dihydroxyvitamin D3; (3S,5Z,7E,24R)-9,10-secocholesta-5,7,10-triene-3,24,25-triol; 24R,25(OH)2D3; 24R,25-dihydroxycholecalciferol

ChEBI 28818

Formed in:
- O2 + 2 H+ + Calcidiol + 2 Reduced adrenodoxin <=> H2O + 2 Oxidized adrenodoxin + secalciferol (rxn49655)
Consumed in:
- O2 + 2 H+ + 2 Reduced adrenodoxin + secalciferol <=> H2O + 2 Oxidized adrenodoxin + calcitetrol (rxn52742)
- O2 + 2 H+ + 2 Reduced adrenodoxin + secalciferol <=> 2 H2O + 2 Oxidized adrenodoxin + 25-hydroxy-24-oxocalciol (rxn52763)